A lipid-related gene of Rattus norvegicus (LIPID MAPS Proteome Database).

EC Number: 4.1.2.27
Summary: catalyzes the conversion of phosphorylated long chain bases into ethanolamine phosphate and a fatty aldehyde in sphingolipid catabolism [RGD, Feb 2006]
Catalytic Activity: Sphinganine 1-phosphate = phosphoethanolamine + palmitaldehyde.
Cofactor: Name=pyridoxal 5'-phosphate; Xref=ChEBI:CHEBI:597326; Evidence= ;
Function: Cleaves phosphorylated sphingoid bases (PSBs), such as sphingosine-1-phosphate, into fatty aldehydes and phosphoethanolamine. Elevates stress-induced ceramide production and apoptosis (By similarity)
Pathway: Lipid metabolism; sphingolipid metabolism.
Similarity: Belongs to the group II decarboxylase family. Sphingosine-1-phosphate lyase subfamily
Subcellular Location: Endoplasmic reticulum membrane ; Single-pass type III membrane protein .
Subunit: Homodimer
KEGG pathways: Metabolic pathways; Sphingolipid metabolism; Sphingosine degradation
Reactome pathways: Metabolism; Metabolism of lipids and lipoproteins; Sphingolipid de novo biosynthesis; Sphingolipid metabolism
GO function: carboxy-lyase activity (IEA); pyridoxal phosphate binding (IEA); sphinganine-1-phosphate aldolase activity (ISS)
GO process: androgen metabolic process (IEA); apoptotic signaling pathway (ISS); ceramide metabolic process (ISS); estrogen metabolic process (IEA); execution phase of apoptosis (IEA); face morphogenesis (IEA); fatty acid metabolic process (ISS); fibroblast migration (IEA); hemopoiesis (IEA); kidney development (IEA); Leydig cell differentiation (IEA); luteinization (IEA); palate development (IEA); platelet-derived growth factor receptor signaling pathway (IEA); post-embryonic development (IEA); regulation of multicellular organism growth (IEA); skeletal system morphogenesis (IEA); spermatogenesis (IEA); sphingolipid catabolic process (ISS); vasculogenesis (IEA)
GO component: endoplasmic reticulum (IEA); integral component of membrane (IEA)
Domains: Pyridoxal phosphate-dependent decarboxylase; Pyridoxal phosphate-dependent transferase; Pyridoxal phosphate-dependent transferase, major region, subdomain 1

This is Sgpl1, sphingosine-1-phosphate lyase 1 (Rattus norvegicus).